Reaction: 1,2-Diacyl-sn-glycerol(16:0/16:1(9Z)) + Phosphatidylethanolamine(18:2(9Z,12Z)/18:3(6Z,9Z,12Z)) = 1-18:2(9Z,12Z)-2-lysophosphatidylethanolamine + Triacylglycerol (16:0/16:1(9Z)/18:3(6Z,9Z,12Z))
Not balanced or not checked.
Compounds:
- 1,2-Diacyl-sn-glycerol(16:0/16:1(9Z)) (MNXM1091511; biggM:12dgr1601619Z)
- Phosphatidylethanolamine(18:2(9Z,12Z)/18:3(6Z,9Z,12Z)) (MNXM1093894; biggM:pe182n6183n6)
- 1-18:2(9Z,12Z)-2-lysophosphatidylethanolamine (MNXM1091656; biggM:1agpe182)
- Triacylglycerol (16:0/16:1(9Z)/18:3(6Z,9Z,12Z)) (MNXM1094178; biggM:tag1601619Z183n6)

The same reaction in each source database:
- BiGG: 1-18:2(9Z,12Z)-2-lysophosphatidylethanolamine + Triacylglycerol (16:0/16:1(9Z)/18:3(6Z,9Z,12Z)) = 1,2-Diacyl-sn-glycerol(16:0/16:1(9Z)) + Phosphatidylethanolamine(18:2(9Z,12Z)/18:3(6Z,9Z,12Z))

Names: Phospholipid: diacylglycerol acyltransferase (16:0/16:1(9Z)/18:3(6Z,9Z,12Z))

Source identifiers: BiGG PLDAGAT_PALM_HDE_GLNA_PE_13_c
MetaNetX MNXR161991
